Ethyl isovalerate
KEGG compound C12290

Properties:
  Formula: C7H14O2
  Exact mass: 130.0994
  Mol weight: 130.18

Classification:
  Lipids > FA  Fatty acyls > FA07 Fatty esters > FA0710 Short fatty esters

Cross-references:
  CAS: 108-64-5
  PubChem: 14434
  ChEBI: 31571
  LIPIDMAPS: LMFA07010511
  NIKKAJI: J1.967D
